One subsystem of iJN1463, a genome-scale metabolic model of Pseudomonas putida KT2440: 14 reactions and 14 genes.

reaction | equation | compartment | EC | gene rule | PMID
GTP cyclohydrolase I | GTP + H2O → 2-Amino-4-hydroxy-6-(erythro-1,2,3-trihydroxypropyl)dihydropteridine triphosphate + Formate + H+ | cytosol | 3.5.4.16 | folEA-II or folEA-I or folEB | -
Dihydroneopterin triphosphate pyrophosphatase | 2-Amino-4-hydroxy-6-(erythro-1,2,3-trihydroxypropyl)dihydropteridine triphosphate + H2O → Dihydroneopterin monophosphate + H+ + Diphosphate | cytosol | 3.6.1.67 | - | -
Dihydroneopterin monophosphate dephosphorylase | Dihydroneopterin monophosphate + H2O → Dihydroneopterin + Phosphate | cytosol | 3.6.1.- | - | -
Dihydroneopterin aldolase | Dihydroneopterin → 2 Amino 4 hydroxy 6 hydroxymethyl 7 8 dihydropteridine + Glycolaldehyde | cytosol | - | folB | -
Dihydropteroate synthase | 2 Amino 4 hydroxy 6 hydroxymethyl 7 8 dihydropteridine + 4-Aminobenzoate → Dihydropteroate + H2O | cytosol | - | folP | -
Dihydrofolate synthase | ATP + Dihydropteroate + L-Glutamate → ADP + 7,8-Dihydrofolate + H+ + Phosphate | cytosol | 6.3.2.12, 6.3.2.17 | folC | -
Dihydrofolate reductase | 7,8-Dihydrofolate + H+ + Nicotinamide adenine dinucleotide phosphate - reduced ⇌ Nicotinamide adenine dinucleotide phosphate + 5,6,7,8-Tetrahydrofolate | cytosol | 1.5.1.3 | folA | -
2-amino-4-hydroxy-6-hydroxymethyldihydropteridine diphosphokinase | 2 Amino 4 hydroxy 6 hydroxymethyl 7 8 dihydropteridine + ATP → 2 Amino 4 hydroxy 6 hydroxymethyl 7 8 dihydropteridine diphosphate + AMP + H+ | cytosol | - | folK or PP_0393 | -
Dihydropteroate synthase | 2 Amino 4 hydroxy 6 hydroxymethyl 7 8 dihydropteridine diphosphate + 4-Aminobenzoate → Dihydropteroate + Diphosphate | cytosol | 2.5.1.15 | folP | -
Glycolaldehyde dehydrogenase | Glycolaldehyde + H2O + Nicotinamide adenine dinucleotide → Glycolate + 2 H+ + Nicotinamide adenine dinucleotide - reduced | cytosol | 1.2.1.21 | aldB-II or aldB-I | -
Dihydroneopterin epimerase | Dihydroneopterin ⇌ Dihydromonapterin | cytosol | - | folB | -
Dihydromonapterin reductase | Dihydromonapterin + H+ + Nicotinamide adenine dinucleotide phosphate - reduced → Nicotinamide adenine dinucleotide phosphate + Tetrahydromonapterin | cytosol | - | folM | -
4-amino-4-deoxychorismate synthase | Chorismate + L-Glutamine → 4-amino-4-deoxychorismate + L-Glutamate | cytosol | 2.6.1.85 | pabB | -
4-aminobenzoate synthase | 4-amino-4-deoxychorismate → 4-Aminobenzoate + H+ + Pyruvate | cytosol | 4.1.3.38 | pabC | -

Subsystem: Cofactor and Prosthetic Group Biosynthesis, Folate Biosynthesis